A KEGG ortholog group

## Reactions catalysed
  Androsta-1,4-diene-3,17-dione + 2 Reduced ferredoxin + 2 H+ + Oxygen <=> 9alpha-Hydroxyandrosta-1,4-diene-3,17-dione + 2 Oxidized ferredoxin + H2O (R09860)

## Pathways
  Steroid degradation (map00984)
  Metabolic pathways (map01100)
  Microbial metabolism in diverse environments (map01120)

## Functional classification
  Enzymes > 1. Oxidoreductases > 1.14  Acting on paired donors, with incorporation or reduction of molecular oxygen > 1.14.15  With reduced iron-sulfur protein as one donor, and incorporation of one atom of oxygen into the other donor > 1.14.15.30  3-ketosteroid 9alpha-monooxygenase

Name of this ortholog: 3-ketosteroid 9alpha-monooxygenase subunit B
KEGG ortholog K15983
Symbol: kshB
EC: 1.14.15.30

## Genes in model organisms
  Mycobacterium tuberculosis H37Rv: kshB

## Cross-references
  COG: COG1018

## References
  Capyk JK et al. Characterization of 3-ketosteroid 9{alpha}-hydroxylase, a Rieske oxygenase in the cholesterol degradation pathway of Mycobacterium tuberculosis. J Biol Chem 284:9937-46 (2009) doi:10.1074/jbc.M900719200
